Pathway figure: Proposed pathway of the 2NB degradation for Arthrobacter sp
Paper: New metabolic pathway for degradation of 2-nitrobenzoate by Arthrobacter sp. SPG. Pankaj K. Arora, et al. Front Microbiol. 2015;6:551. PMC4451639, F5

Caption: Proposed pathway of the 2NB degradation for Arthrobacter sp. SPG.
